MetaCyc pathway class: L-proline Degradation

ModelSEED biochemistry holds 3 reactions in this class.

Broader classes: Amino Acid Biosynthesis; Proteinogenic Amino Acid Degradation; Amino Acid Degradation; Degradation/Utilization/Assimilation

Reactions placed directly in the class:
rxn00183 | L-Glutamate 5-semialdehyde:NAD+ oxidoreductase | H2O + NAD + L-Glutamate5-semialdehyde => NADH + L-Glutamate + 2 H+ | EC 1.2.1.88, 1.5.1.12; dG'0 -10.8 +/- 0.6 kcal/mol (eQuilibrator)
rxn02374 | R03314 | L-Glutamate5-semialdehyde <=> H2O + H+ + 1-Pyrroline-5-carboxylate
rxn41295 | unnamed reaction | L-Proline + ETR-Quinones <=> H+ + 1-Pyrroline-5-carboxylate + ETR-Quinols